TRNA modification in Methanocaldococcus jannaschii (strain ATCC 43067 / DSM 2661 / JAL-1 / JCM 10045 / NBRC 100440) (Methanococcus jannaschii)

Class: tRNA modification

Member: tRNA uridine(34) acetyltransferase, gene MJ1136, UniProt Q58536, EC 2.3.1.311
  uridine(34) in tRNA + acetyl-CoA + S-adenosyl-L-methionine + H2O => 5-(carboxymethyl)uridine(34) in tRNA + 5'-deoxyadenosine + L-methionine + CoA + 2 H(+) [RHEA:61020]
  Cofactors: [4Fe-4S] cluster
  Evidence for the pathway: by similarity
Member: tRNA-5-methyluridine(54) 2-sulfurtransferase, gene MJ1478, UniProt Q58873, EC 2.8.1.-
  5-methyluridine(54) in tRNA + hydrogen sulfide + ATP = 5-methyl-2-thiouridine(54) in tRNA + AMP + diphosphate [RHEA:55188]
  Cofactors: [4Fe-4S] cluster, Mg(2+)
  Function: Catalyzes the ATP-dependent 2-thiolation of 5-methyluridine residue at position 54 in the T loop of tRNAs, leading to 5-methyl-2-thiouridine (m(5)s(2)U or s(2)T) (By similarity). This modification allows thermal stabilization of tRNAs in thermophilic microorganisms, and is required for cell growth at high temperatures (By similarity).
  Evidence for the pathway: by similarity
